Pathway: GMP biosynthesis
Organism: Teredinibacter turnerae (strain ATCC 39867 / T7901)

Class: Purine metabolism

Sub-pathway: GMP from XMP (L-Gln route)
Step 1 of 1: GMP synthase [glutamine-hydrolyzing], gene guaA (TERTU_2615), UniProt C5BLU3, EC 6.3.5.2
  XMP + L-glutamine + ATP + H2O = GMP + L-glutamate + AMP + diphosphate + 2 H(+) [RHEA:11680]
  Function: Catalyzes the synthesis of GMP from XMP.
  Evidence for the pathway: by sequence model
